Caption: Mechanisms of the anti-diabetic effects of carotenoids. During oxidative stress, IκB is phosphorylated by IKK, resulting in the release of NF-κB. NF-κB is translocated to the nucleus, and the transcription of inflammatory cytokines can commence. Carotenoids inactivate the NF-κB pathway. Carotenoids inhibit the degradation of Nrf2 and interact with Keap1. Nrf2 migrates to the nucleus, and the transcription of antioxidant and detoxifying enzymes can start. Carotenoids inhibit MAPK signaling from reaching the nucleus [,,].
Paper: Carotenoids in Drug Discovery and Medicine: Pathways and Molecular Targets Implicated in Human Diseases. Damilohun Samuel Metibemu, et al. Molecules. 2022 Sep;27(18):6005. PMC9503763, F4
Pathway figure: Carotenoids in Drug Discovery and Medicine: Pathways and Molecular Targets Implicated in Human Diseases
